Organism: Homo sapiens

Regulation collected from pathway and interaction resources:
- CTNNB1 (Catenin beta-1) induces transcription of [this gene product] [TFactS; PMID 19213727]
- FOXP3 (Forkhead box protein P3) regulates transcription of [this gene product] [HTRIdb; PMID 20554955]
- FOXQ1 (Forkhead box protein Q1) induces transcription of [this gene product] [TRRUST, DoRothEA confidence D; PMID 20145154]
- hsa-miR-196b-5p targets the mRNA of [this gene product] [miRTarBase; PMID 33402849]

Intercellular roles and location: ecm, ligand, ligand regulator, receptor, secreted
NetPath pathways: Wnt

Target: RSPO2
Identifier: Q6UXX9
Protein name: R-spondin-2